A model for chromosomal context influencing genomic stability of rDNA arrays
A localized nucleolar DNA damage response facilitates recruitment of the homology-directed repair machinery independent of cell cycle stage. Marjolein van Sluis, et al. Genes Dev. 2015 Jun 1;29(11):1151-1163. PMC4470283, F7

A model for chromosomal context influencing genomic stability of rDNA arrays. rDNA arrays on acrocentric short arms are surrounded by sequences that form perinucleolar heterochromatin during interphase. DJ sequences (green) are localized within this heterochromatin, providing an anchor for the linked rDNA array (red). Introduction of DSBs (yellow) into the rDNA induce ATM-dependent inhibition of rDNA transcription by Pol I followed by subsequent nucleolar reorganization. Positioning of rDNA within caps on the nucleolar surface is a consequence of anchoring by DJ sequences. We hypothesize that this nucleolar reorganization renders damaged rDNA accessible to DSB repair factors normally excluded from nucleoli. Concentration of damaged and intact rDNA repeats within nucleolar caps promotes repair by the HR pathway. As this occurs in G1 cells, HR repair may be templated by repeats in cis within the same NOR. See the Discussion for further details.

Text mining of the figure suggests these Homo sapiens genes: SMC3, CTAA1, LNPEP, SERPINB6, HACD1, CAP1, SORBS1, BRD4, CAP2, ATM, CISH, ERVW-4
